GLS: innate immunity interactions
Curated in InnateDB. Organism: Homo sapiens.

STAT1 physically associates with GLS promoter (physical association; GLS DNA). chromatin immunoprecipitation assay, monocyte, peripheral blood, PMID 22479354